Possible Homo sapiens genes, matched automatically to the figure's text: COQ3, COQ6, COQ5, COQ2, COQ4, KLHL27, COQ9

Caption: The inset shows coexpression network, which was reconstituted from the top 1000 coexpressed genes from ATTED-II (http://atted.jp/) using Arabidopsis CoQ biosynthetic genes Coq1 (At2g34630), Coq2 (At4g23660), Coq3 (At2g30920), Coq4 (At2g03690), Coq5 (At5g57300), Coq6 (At3g24200), Coq8 (At4g01660), Coq9 (At1g19140), Coq10 (At4g17650), Coq11A (At5g10730), and Coq11B (At5g15910) as queries. The network was drawn on the basis of rank of correlation. The top 100, top 101 to 500, and top 501 to 1000 coexpressed genes from every gene were used as bold, normal, and thin edges, respectively. Abbreviations: 4-HB, 4-hydroxybenzoate; IPP, isopentenyl pyrophosphate; DMAPP, dimethylallyl pyrophosphate; GPP, geranyl pyrophosphate; FPP, farnesyl pyrophosphate; GGPP, geranylgeranyl pyrophosphate; MVA, mevalonic acid; PPPP, polyprenyl-pyrophosphate; PPHB, polyprenyl-hydroxybenzoate; PPDHB, polyprenyl-dihydroxybenzoate; PPVA, polyprenyl-vanillic acid; DDMQ, demethoxy-demethyl-coenzyme Q; DMQ, demethoxy-coenzyme Q; DMeQ, demethyl-coenzyme Q.
Paper: A unique flavoenzyme operates in ubiquinone biosynthesis in photosynthesis-related eukaryotes. Jing-Jing Xu, et al. Sci Adv. 2021 Dec;7(50):eabl3594. PMC8654299, F1
Pathway figure: CoQ biosynthetic pathway of plant and the coexpression network
